# Transmembrane (part 2 of 2)
Organism: Homo sapiens
Source: UniProt keyword, keyword

Members (5227):
- OR10K1, OR10K2, OR10P1, OR10Q1, OR10R2, OR10S1, OR10T2, OR10V1, OR10W1, OR10X1, OR10Z1, OR11A1, OR11G2, OR11H1, OR11H12, OR11H2, OR11H4, OR11H6, OR11H7, OR11L1, OR12D1, OR12D2, OR12D3, OR13A1, OR13C2, OR13C3, OR13C4, OR13C5, OR13C6P, OR13C7, OR13C8, OR13C9, OR13D1, OR13F1, OR13G1, OR13H1, OR13J1, OR14A16, OR14A2, OR14C36, OR14I1, OR14J1, OR14K1, OR14L1, OR1A1, OR1A2, OR1B1, OR1C1, OR1D2, OR1D4
- OR1D5, OR1E1, OR1E2, OR1E3, OR1F1, OR1F12P, OR1F2P, OR1G1, OR1I1, OR1J1, OR1J2, OR1J4, OR1K1, OR1L1, OR1L3, OR1L4, OR1L6, OR1L8, OR1M1, OR1N1, OR1N2, OR1P1, OR1Q1, OR1S1, OR1S2, OR2A1, OR2A12, OR2A14, OR2A2, OR2A25, OR2A4, OR2A5, OR2A7, OR2AE1, OR2AG1, OR2AG2, OR2AJ1, OR2AK2, OR2AP1, OR2AT4, OR2B11, OR2B2, OR2B3, OR2B6, OR2B8, OR2C1, OR2C3, OR2D2, OR2D3, OR2F1
- OR2F2, OR2G2, OR2G3, OR2G6, OR2H1, OR2H2, OR2I1, OR2J1, OR2J2, OR2J3, OR2K2, OR2L13, OR2L2, OR2L3, OR2L5, OR2L8, OR2M2, OR2M3, OR2M4, OR2M5, OR2M7, OR2S2, OR2T1, OR2T10, OR2T11, OR2T12, OR2T2, OR2T27, OR2T29, OR2T3, OR2T33, OR2T34, OR2T35, OR2T4, OR2T5, OR2T6, OR2T7, OR2T8, OR2V1, OR2V2, OR2W1, OR2W3, OR2W5P, OR2W6P, OR2Y1, OR2Z1, OR3A1, OR3A2, OR3A3, OR3A4P
- OR4A15, OR4A16, OR4A47, OR4A4P, OR4A5, OR4A8, OR4B1, OR4C11, OR4C12, OR4C13, OR4C15, OR4C16, OR4C3, OR4C45, OR4C46, OR4C5, OR4C6, OR4D1, OR4D10, OR4D11, OR4D2, OR4D5, OR4D6, OR4D9, OR4E1, OR4E2, OR4F15, OR4F17, OR4F21, OR4F3, OR4F4, OR4F5, OR4F6, OR4K1, OR4K13, OR4K14, OR4K15, OR4K17, OR4K2, OR4K3, OR4K5, OR4L1, OR4M1, OR4M2, OR4M2B, OR4N2, OR4N4, OR4N4C, OR4N5, OR4P4
- OR4Q2, OR4Q3, OR4S1, OR4S2, OR4X1, OR4X2, OR51A2, OR51A4, OR51A7, OR51B2, OR51B4, OR51B5, OR51B6, OR51C1, OR51D1, OR51E1, OR51E2, OR51F1, OR51F2, OR51G1, OR51G2, OR51H1, OR51I1, OR51I2, OR51J1, OR51L1, OR51M1, OR51Q1, OR51S1, OR51T1, OR51V1, OR52A1, OR52A4P, OR52A5, OR52B2, OR52B4, OR52B6, OR52D1, OR52E1, OR52E2, OR52E4, OR52E5, OR52E6, OR52E8, OR52H1, OR52I1, OR52I2, OR52J3, OR52K1, OR52K2
- OR52L1, OR52L2P, OR52M1, OR52N1, OR52N2, OR52N4, OR52N5, OR52P1, OR52R1, OR52W1, OR52Z1P, OR56A1, OR56A3, OR56A4, OR56A5, OR56B1, OR56B2, OR56B4, OR5A1, OR5A2, OR5AC1, OR5AC2, OR5AK2, OR5AK3P, OR5AL1, OR5AN1, OR5AP2, OR5AR1, OR5AS1, OR5AU1, OR5B12, OR5B17, OR5B2, OR5B21, OR5B3, OR5BS1, OR5C1, OR5D13, OR5D14, OR5D16, OR5D18, OR5F1, OR5G3, OR5H1, OR5H14, OR5H15, OR5H2, OR5H6, OR5H8, OR5I1
- OR5J2, OR5K1, OR5K2, OR5K3, OR5K4, OR5L1, OR5L2, OR5M1, OR5M10, OR5M11, OR5M3, OR5M8, OR5M9, OR5P2, OR5P3, OR5T1, OR5T2, OR5T3, OR5V1, OR5W2, OR6A2, OR6B1, OR6B2, OR6B3, OR6C1, OR6C2, OR6C3, OR6C4, OR6C6, OR6C65, OR6C68, OR6C70, OR6C74, OR6C75, OR6C76, OR6F1, OR6J1, OR6K2, OR6K3, OR6K6, OR6M1, OR6N1, OR6N2, OR6P1, OR6Q1, OR6S1, OR6T1, OR6V1, OR6X1, OR6Y1
- OR7A10, OR7A17, OR7A2P, OR7A5, OR7C1, OR7C2, OR7D2, OR7D4, OR7E24, OR7G1, OR7G2, OR7G3, OR8A1, OR8B12, OR8B2, OR8B3, OR8B4, OR8B8, OR8D1, OR8D2, OR8D4, OR8G1, OR8G2P, OR8G3, OR8G5, OR8H1, OR8H2, OR8H3, OR8I2, OR8J1, OR8J2, OR8J3, OR8K1, OR8K3, OR8K5, OR8S1, OR8U1, OR8U3, OR8U8, OR8U9, OR9A1P, OR9A2, OR9A4, OR9G1, OR9G4, OR9G9, OR9H1, OR9I1, OR9K2, OR9Q1
- OR9Q2, ORAI1, ORAI2, ORAI3, ORMDL1, ORMDL2, ORMDL3, OSBPL5, OSBPL8, OSCAR, OSMR, OST4, OSTC, OSTM1, OTOF, OTOP1, OTOP2, OTOP3, OXA1L, OXER1, OXGR1, OXTR, P2RX1, P2RX2, P2RX3, P2RX4, P2RX5, P2RX6, P2RX7, P2RY1, P2RY10, P2RY11, P2RY12, P2RY13, P2RY14, P2RY2, P2RY4, P2RY6, P2RY8, P4HTM, PACC1, PAG1, PAM, PANX1, PANX2, PANX3, PAPPA-AS1, PAQR3, PAQR4, PAQR5
- PAQR6, PAQR7, PAQR8, PAQR9, PARL, PARM1, PARP16, PCDH1, PCDH10, PCDH11X, PCDH11Y, PCDH12, PCDH15, PCDH17, PCDH18, PCDH19, PCDH20, PCDH7, PCDH8, PCDH9, PCDHA1, PCDHA10, PCDHA11, PCDHA12, PCDHA13, PCDHA2, PCDHA3, PCDHA4, PCDHA5, PCDHA6, PCDHA7, PCDHA8, PCDHA9, PCDHAC1, PCDHAC2, PCDHB1, PCDHB10, PCDHB11, PCDHB12, PCDHB13, PCDHB14, PCDHB15, PCDHB16, PCDHB18P, PCDHB2, PCDHB3, PCDHB4, PCDHB5, PCDHB6, PCDHB7
- PCDHB8, PCDHB9, PCDHGA1, PCDHGA10, PCDHGA11, PCDHGA12, PCDHGA2, PCDHGA3, PCDHGA4, PCDHGA5, PCDHGA6, PCDHGA7, PCDHGA8, PCDHGA9, PCDHGB1, PCDHGB2, PCDHGB3, PCDHGB4, PCDHGB5, PCDHGB6, PCDHGB7, PCDHGC3, PCDHGC4, PCDHGC5, PCNX1, PCNX2, PCNX3, PCNX4, PCSK4, PCSK5, PCSK7, PDCD1, PDCD1LG2, PDE3A, PDE3B, PDGFRA, PDGFRB, PDPN, PDZD8, PDZK1IP1, PEAR1, PECAM1, PEDS1, PEMT, PERP, PET100, PEX10, PEX11A, PEX11B, PEX11G
- PEX12, PEX13, PEX14, PEX16, PEX2, PEX26, PEX3, PGAM5, PGAP1, PGAP2, PGAP3, PGAP4, PGAP6, PGRMC1, PGRMC2, PHEX, PHTF1, PHTF2, PIANP, PIEZO1, PIEZO2, PIGA, PIGB, PIGBOS1, PIGC, PIGF, PIGG, PIGK, PIGL, PIGM, PIGN, PIGO, PIGP, PIGQ, PIGR, PIGS, PIGT, PIGU, PIGV, PIGW, PIGX, PIGY, PIGZ, PIK3IP1, PILRA, PILRB, PINK1, PIP4P1, PIP4P2, PIRT
- PISD, PKD1, PKD1L1, PKD1L2, PKD1L3, PKD2, PKD2L1, PKD2L2, PKDREJ, PKHD1, PKHD1L1, PLA2G6, PLA2R1, PLAAT1, PLAAT2, PLAAT3, PLAAT4, PLB1, PLD3, PLD4, PLD5, PLD6, PLGRKT, PLLP, PLN, PLP1, PLP2, PLPP1, PLPP2, PLPP3, PLPP4, PLPP5, PLPP6, PLPP7, PLPPR1, PLPPR2, PLPPR3, PLPPR4, PLPPR5, PLSCR1, PLSCR2, PLSCR3, PLSCR4, PLVAP, PLXDC1, PLXDC2, PLXNA1, PLXNA2, PLXNA3, PLXNA4
- PLXNB1, PLXNB2, PLXNB3, PLXNC1, PLXND1, PMEL, PMEPA1, PMIS2, PMP22, PNLDC1, PNPLA2, PNPLA3, PNPLA6, PNPLA7, PNPLA8, PODXL, PODXL2, POM121, POM121C, POMGNT1, POMGNT2, POMK, POMT1, POMT2, POPDC1, POPDC2, POPDC3, POR, PORCN, PPM1L, PPP1R3A, PPP1R3F, PRAF2, PREB, PRF1, PRIMA1, PRLHR, PRLR, PRNP, PROCR, PROKR1, PROKR2, PROM1, PROM2, PRPH2, PRR7, PRRG1, PRRG2, PRRG3, PRRG4
- PRRT1, PRRT1B, PRRT2, PRRT3, PRRT4, PRSS8, PRTG, PSD2, PSEN1, PSEN2, PSENEN, PTAFR, PTCH1, PTCH2, PTCHD1, PTCHD3, PTCHD4, PTCRA, PTDSS1, PTDSS2, PTGDR, PTGDR2, PTGER1, PTGER2, PTGER3, PTGER4, PTGES, PTGES2, PTGFR, PTGFRN, PTGIR, PTGIS, PTH1R, PTH2R, PTK7, PTPN5, PTPRA, PTPRB, PTPRC, PTPRCAP, PTPRD, PTPRE, PTPRF, PTPRG, PTPRH, PTPRJ, PTPRK, PTPRM, PTPRN, PTPRN2
- PTPRO, PTPRQ, PTPRR, PTPRS, PTPRT, PTPRU, PTPRZ1, PTRH2, PTTG1IP, PTTG1IP2, PVR, PVRIG, PXMP2, PXMP4, PXYLP1, Q6UWF5, Q8N1Y9, Q8N9W7, Q9H354, Q9N2J8, Q9N2K0, QPCTL, QRFPR, QSOX1, QSOX2, RAB5IF, RABAC1, RAET1E, RAET1G, RAMP1, RAMP2, RAMP3, RARRES1, RCE1, RDH10, RDH11, RDH16, RDH5, RDH8, REELD1, REEP1, REEP2, REEP3, REEP4, REEP5, REEP6, RELL1, RELL2, RELT, RER1
- RET, RETREG1, RETREG2, RETREG3, RFNG, RFT1, RGR, RGS9BP, RGSL1, RHAG, RHBDD1, RHBDD2, RHBDD3, RHBDF1, RHBDF2, RHBDL1, RHBDL2, RHBDL3, RHBG, RHCE, RHCG, RHD, RHEX, RHO, RHOT1, RHOT2, RIC3, RMDN2, RMDN3, RNASEK, RNF103, RNF112, RNF121, RNF122, RNF128, RNF13, RNF130, RNF133, RNF139, RNF144A, RNF144B, RNF145, RNF148, RNF149, RNF150, RNF152, RNF167, RNF170, RNF175, RNF180
- RNF182, RNF183, RNF185, RNF186, RNF19A, RNF19B, RNF215, RNF217, RNF222, RNF223, RNF225, RNF228, RNF24, RNF26, RNF32-DT, RNF43, RNF5, RNFT1, RNFT2, ROBO1, ROBO2, ROBO3, ROM1, ROMO1, ROR1, ROR2, ROS1, RPN1, RPN2, RPP38-DT, RPRM, RPRML, RRBP1, RRH, RRP12, RTL1, RTN1, RTN2, RTN3, RTN4, RTP1, RTP2, RTP3, RTP4, RTP5, RUSF1, RXFP1, RXFP2, RXFP3, RXFP4
- RXYLT1, RYK, RYR1, RYR2, RYR3, S1PR1, S1PR2, S1PR3, S1PR4, S1PR5, SACM1L, SAMD8, SAMM50, SARAF, SC5D, SCAI, SCAMP1, SCAMP2, SCAMP3, SCAMP4, SCAMP5, SCAP, SCARA3, SCARA5, SCARB1, SCARB2, SCARF1, SCARF2, SCART1, SCD, SCD5, SCIMP, SCN10A, SCN11A, SCN1A, SCN1B, SCN2A, SCN2B, SCN3A, SCN3B, SCN4A, SCN4B, SCN5A, SCN7A, SCN8A, SCN9A, SCNN1A, SCNN1B, SCNN1D, SCNN1G
- SCO1, SCO2, SCTR, SDC1, SDC2, SDC3, SDC4, SDHC, SDHD, SDIM1, SDK1, SDK2, SDR16C5, SDR42E1, SEC11A, SEC11B, SEC11C, SEC22A, SEC22B, SEC22C, SEC61A1, SEC61A2, SEC61B, SEC61G, SEC62, SEC63, SECTM1, SEL1L, SEL1L2, SEL1L3, SELE, SELENOI, SELENOK, SELENOS, SELENOT, SELL, SELP, SELPLG, SEMA4A, SEMA4B, SEMA4C, SEMA4D, SEMA4F, SEMA4G, SEMA5A, SEMA5B, SEMA6A, SEMA6B, SEMA6C, SEMA6D
- SERAC1, SERINC1, SERINC2, SERINC3, SERINC4, SERINC5, SERP1, SERP2, SERTM1, SERTM2, SEZ6, SEZ6L, SEZ6L2, SFT2D1, SFT2D2, SFT2D3, SFXN1, SFXN2, SFXN3, SFXN4, SFXN5, SGCA, SGCB, SGCD, SGCE, SGCG, SGCZ, SGMS1, SGMS2, SGPL1, SGPP1, SGPP2, SHISA2, SHISA3, SHISA4, SHISA5, SHISA6, SHISA7, SHISA8, SHISA9, SHISAL1, SHISAL2A, SHISAL2B, SI, SIDT1, SIDT2, SIGIRR, SIGLEC1, SIGLEC10, SIGLEC11
- SIGLEC12, SIGLEC14, SIGLEC15, SIGLEC16, SIGLEC5, SIGLEC6, SIGLEC7, SIGLEC8, SIGLEC9, SIGLECL1, SIGMAR1, SIRPA, SIRPB1, SIRPB2, SIRPG, SIT1, SLAMF1, SLAMF6, SLAMF7, SLAMF8, SLAMF9, SLC10A1, SLC10A2, SLC10A3, SLC10A4, SLC10A5, SLC10A6, SLC10A7, SLC11A1, SLC11A2, SLC12A1, SLC12A2, SLC12A3, SLC12A4, SLC12A5, SLC12A6, SLC12A7, SLC12A8, SLC12A9, SLC13A1, SLC13A2, SLC13A3, SLC13A4, SLC13A5, SLC14A1, SLC14A2, SLC15A1, SLC15A2, SLC15A3, SLC15A4
- SLC15A5, SLC16A1, SLC16A10, SLC16A11, SLC16A12, SLC16A13, SLC16A14, SLC16A2, SLC16A3, SLC16A4, SLC16A5, SLC16A6, SLC16A7, SLC16A8, SLC16A9, SLC17A1, SLC17A2, SLC17A3, SLC17A4, SLC17A5, SLC17A6, SLC17A7, SLC17A8, SLC17A9, SLC18A1, SLC18A2, SLC18A3, SLC18B1, SLC19A1, SLC19A2, SLC19A3, SLC1A1, SLC1A2, SLC1A3, SLC1A4, SLC1A5, SLC1A6, SLC1A7, SLC20A1, SLC20A2, SLC22A1, SLC22A10, SLC22A11, SLC22A12, SLC22A13, SLC22A14, SLC22A15, SLC22A16, SLC22A17, SLC22A2
- SLC22A20P, SLC22A23, SLC22A24, SLC22A25, SLC22A3, SLC22A31, SLC22A4, SLC22A5, SLC22A6, SLC22A7, SLC22A8, SLC22A9, SLC23A1, SLC23A2, SLC23A3, SLC24A1, SLC24A2, SLC24A3, SLC24A4, SLC24A5, SLC25A1, SLC25A10, SLC25A11, SLC25A12, SLC25A13, SLC25A14, SLC25A15, SLC25A16, SLC25A17, SLC25A18, SLC25A19, SLC25A2, SLC25A20, SLC25A21, SLC25A22, SLC25A23, SLC25A24, SLC25A25, SLC25A26, SLC25A27, SLC25A28, SLC25A29, SLC25A3, SLC25A30, SLC25A31, SLC25A32, SLC25A33, SLC25A34, SLC25A35, SLC25A36
- SLC25A37, SLC25A38, SLC25A39, SLC25A4, SLC25A40, SLC25A41, SLC25A42, SLC25A43, SLC25A44, SLC25A45, SLC25A46, SLC25A47, SLC25A48, SLC25A5, SLC25A51, SLC25A52, SLC25A53, SLC25A6, SLC26A1, SLC26A10P, SLC26A11, SLC26A2, SLC26A3, SLC26A4, SLC26A5, SLC26A6, SLC26A7, SLC26A8, SLC26A9, SLC27A1, SLC27A2, SLC27A3, SLC27A4, SLC27A5, SLC27A6, SLC28A1, SLC28A2, SLC28A3, SLC29A1, SLC29A2, SLC29A3, SLC29A4, SLC2A1, SLC2A10, SLC2A11, SLC2A12, SLC2A13, SLC2A14, SLC2A2, SLC2A3
- SLC2A4, SLC2A5, SLC2A6, SLC2A7, SLC2A8, SLC2A9, SLC30A1, SLC30A10, SLC30A2, SLC30A3, SLC30A4, SLC30A5, SLC30A6, SLC30A7, SLC30A8, SLC30A9, SLC31A1, SLC31A2, SLC32A1, SLC33A1, SLC34A1, SLC34A2, SLC34A3, SLC35A1, SLC35A2, SLC35A3, SLC35A4, SLC35A5, SLC35B1, SLC35B2, SLC35B3, SLC35B4, SLC35C1, SLC35C2, SLC35D1, SLC35D2, SLC35D3, SLC35E1, SLC35E2A, SLC35E2B, SLC35E3, SLC35E4, SLC35F1, SLC35F2, SLC35F3, SLC35F4, SLC35F5, SLC35F6, SLC35G1, SLC35G2
- SLC35G3, SLC35G4, SLC35G5, SLC35G6, SLC36A1, SLC36A2, SLC36A3, SLC36A4, SLC37A1, SLC37A2, SLC37A3, SLC37A4, SLC38A1, SLC38A10, SLC38A11, SLC38A2, SLC38A3, SLC38A4, SLC38A5, SLC38A6, SLC38A7, SLC38A8, SLC38A9, SLC39A1, SLC39A10, SLC39A11, SLC39A12, SLC39A13, SLC39A14, SLC39A2, SLC39A3, SLC39A4, SLC39A5, SLC39A6, SLC39A7, SLC39A8, SLC39A9, SLC3A1, SLC3A2, SLC40A1, SLC41A1, SLC41A2, SLC41A3, SLC43A1, SLC43A2, SLC43A3, SLC44A1, SLC44A2, SLC44A3, SLC44A4
- SLC44A5, SLC45A1, SLC45A2, SLC45A3, SLC45A4, SLC46A1, SLC46A2, SLC46A3, SLC47A1, SLC47A2, SLC48A1, SLC49A3, SLC49A4, SLC4A1, SLC4A10, SLC4A11, SLC4A2, SLC4A3, SLC4A4, SLC4A5, SLC4A7, SLC4A8, SLC4A9, SLC50A1, SLC51A, SLC51B, SLC52A1, SLC52A2, SLC52A3, SLC5A1, SLC5A10, SLC5A11, SLC5A12, SLC5A2, SLC5A3, SLC5A4, SLC5A5, SLC5A6, SLC5A7, SLC5A8, SLC5A9, SLC66A1, SLC66A2, SLC66A3, SLC67A1, SLC6A1, SLC6A11, SLC6A12, SLC6A13, SLC6A14
- SLC6A15, SLC6A16, SLC6A17, SLC6A18, SLC6A19, SLC6A2, SLC6A20, SLC6A3, SLC6A4, SLC6A5, SLC6A6, SLC6A7, SLC6A8, SLC6A9, SLC7A1, SLC7A10, SLC7A11, SLC7A13, SLC7A14, SLC7A2, SLC7A3, SLC7A4, SLC7A5, SLC7A5P1, SLC7A5P2, SLC7A6, SLC7A7, SLC7A8, SLC7A9, SLC8A1, SLC8A2, SLC8A3, SLC8B1, SLC9A1, SLC9A2, SLC9A3, SLC9A4, SLC9A5, SLC9A6, SLC9A7, SLC9A8, SLC9A9, SLC9B1, SLC9B1P1, SLC9B2, SLC9C1, SLC9C2, SLCO1A2, SLCO1B1, SLCO1B3
- SLCO1B3-SLCO1B7, SLCO1B7, SLCO1C1, SLCO2A1, SLCO2B1, SLCO3A1, SLCO4A1, SLCO4C1, SLCO5A1, SLCO6A1, SLFN12L, SLITRK1, SLITRK2, SLITRK3, SLITRK4, SLITRK5, SLITRK6, SLMAP, SLN, SMAGP, SMCO1, SMCO2, SMCO3, SMCO4, SMDT1, SMIM1, SMIM10, SMIM11, SMIM12, SMIM13, SMIM14, SMIM15, SMIM17, SMIM18, SMIM19, SMIM2, SMIM20, SMIM21, SMIM22, SMIM23, SMIM24, SMIM26, SMIM27, SMIM28, SMIM29, SMIM3, SMIM30, SMIM31, SMIM32, SMIM33
- SMIM34, SMIM35, SMIM36, SMIM38, SMIM39, SMIM40, SMIM41, SMIM42, SMIM43, SMIM44, SMIM45, SMIM46, SMIM47, SMIM5, SMIM7, SMIM8, SMIM9, SMLR1, SMO, SMPD2, SMPD4, SNN, SNORC, SNPH, SNX14, SOAT1, SOAT2, SORCS1, SORCS2, SORCS3, SORL1, SORT1, SPAAR, SPACA1, SPACA3, SPACA6, SPAG4, SPATA25, SPATA31A1, SPATA31A3, SPATA31A5, SPATA31A6, SPATA31A7, SPATA31C1, SPATA31C2, SPATA31D1, SPATA31D3, SPATA31D4, SPATA31E1, SPATA31F1
- SPATA31F3, SPATA31J1, SPATA9, SPCS1, SPCS2, SPCS3, SPEM1, SPEM2, SPEM3, SPG7, SPINT2, SPN, SPNS1, SPNS2, SPNS3, SPPL2A, SPPL2B, SPPL2C, SPPL3, SPRING1, SPTLC1, SPTLC2, SPTLC3, SPTSSA, SPTSSB, SRD5A1, SRD5A2, SRD5A3, SREBF1, SREBF2, SRPRB, SSMEM1, SSPN, SSR1, SSR2, SSR3, SSR4, SSTR1, SSTR2, SSTR3, SSTR4, SSTR5, ST14, ST3GAL1, ST3GAL2, ST3GAL3, ST3GAL4, ST3GAL5, ST3GAL6, ST6GAL1
- ST6GAL2, ST6GALNAC1, ST6GALNAC2, ST6GALNAC3, ST6GALNAC4, ST6GALNAC5, ST6GALNAC6, ST7, ST7L, ST8SIA1, ST8SIA2, ST8SIA3, ST8SIA4, ST8SIA5, ST8SIA6, STAB1, STAB2, STARD3, STARD3NL, STBD1, STEAP1, STEAP1B, STEAP2, STEAP3, STEAP4, STIM1, STIM2, STIMATE, STING1, STMP1, STOML1, STOML3, STRA6, STRIT1, STS, STT3A, STT3B, STUM, STX10, STX12, STX16, STX17, STX18, STX1A, STX1B, STX2, STX3, STX4, STX5, STX6
- STX7, STX8, STYK1, SUCNR1, SUCO, SUN1, SUN2, SUN3, SUN5, SURF1, SURF4, SUSD1, SUSD2, SUSD3, SUSD4, SUSD5, SUSD6, SV2A, SV2B, SV2C, SVOP, SVOPL, SYBU, SYNDIG1, SYNDIG1L, SYNE1, SYNE2, SYNE3, SYNE4, SYNGR1, SYNGR2, SYNGR3, SYNGR4, SYNJ2BP, SYNPR, SYP, SYPL1, SYPL2, SYS1, SYT1, SYT10, SYT11, SYT12, SYT13, SYT14, SYT15, SYT2, SYT3, SYT4, SYT5
- SYT6, SYT7, SYT8, SYT9, SYVN1, TAAR1, TAAR2, TAAR3P, TAAR5, TAAR6, TAAR8, TAAR9, TACR1, TACR2, TACR3, TACSTD2, TANGO6, TAOK2, TAP1, TAP2, TAPBP, TAPBPL, TAPT1, TARM1, TAS1R1, TAS1R2, TAS1R3, TAS2R1, TAS2R10, TAS2R13, TAS2R14, TAS2R16, TAS2R19, TAS2R2, TAS2R20, TAS2R3, TAS2R30, TAS2R31, TAS2R33, TAS2R36, TAS2R38, TAS2R39, TAS2R4, TAS2R40, TAS2R41, TAS2R42, TAS2R43, TAS2R45, TAS2R46, TAS2R5
- TAS2R50, TAS2R60, TAS2R7, TAS2R8, TAS2R9, TBC1D20, TBC1D9B, TBXA2R, TBXAS1, TCIRG1, TCP11, TCTA, TCTN2, TCTN3, TECR, TECRL, TEDDM1, TEK, TENM1, TENM2, TENM3, TENM4, TEX2, TEX261, TEX264, TEX28, TEX29, TEX38, TEX46, TEX50, TEX51, TFR2, TFRC, TGFA, TGFBR1, TGFBR2, TGFBR3, TGFBR3L, TGOLN2, THBD, THSD1, THSD7A, THSD7B, TIE1, TIGIT, TIMD4, TIMM17A, TIMM17B, TIMM21, TIMM22
- TIMM23, TIMM23B, TIMM29, TIMM50, TIMMDC1, TLCD1, TLCD2, TLCD3A, TLCD3B, TLCD4, TLCD5, TLR1, TLR10, TLR2, TLR3, TLR4, TLR5, TLR6, TLR7, TLR8, TLR9, TM2D1, TM2D2, TM2D3, TM4SF1, TM4SF18, TM4SF19, TM4SF20, TM4SF4, TM4SF5, TM6SF1, TM6SF2, TM7SF2, TM7SF3, TM9SF1, TM9SF2, TM9SF3, TM9SF4, TMBIM1, TMBIM4, TMBIM6, TMC1, TMC2, TMC3, TMC4, TMC5, TMC6, TMC7, TMC8, TMCC1
- TMCC2, TMCC3, TMCO1, TMCO2, TMCO3, TMCO4, TMCO5A, TMCO5B, TMCO6, TMDD1, TMED1, TMED10, TMED2, TMED3, TMED4, TMED5, TMED6, TMED7, TMED9, TMEFF1, TMEFF2, TMEM100, TMEM101, TMEM102, TMEM104, TMEM105, TMEM106A, TMEM106B, TMEM106C, TMEM107, TMEM108, TMEM109, TMEM11, TMEM114, TMEM115, TMEM116, TMEM117, TMEM119, TMEM120A, TMEM120B, TMEM121, TMEM123, TMEM125, TMEM126A, TMEM126B, TMEM127, TMEM128, TMEM129, TMEM130, TMEM131
- TMEM131L, TMEM132A, TMEM132B, TMEM132C, TMEM132D, TMEM132E, TMEM134, TMEM135, TMEM138, TMEM139, TMEM140, TMEM141, TMEM143, TMEM144, TMEM145, TMEM147, TMEM14A, TMEM14B, TMEM14C, TMEM14DP, TMEM14EP, TMEM150A, TMEM150B, TMEM150C, TMEM151A, TMEM151B, TMEM154, TMEM156, TMEM158, TMEM160, TMEM161A, TMEM161B, TMEM163, TMEM164, TMEM165, TMEM167A, TMEM167B, TMEM168, TMEM169, TMEM17, TMEM170A, TMEM170B, TMEM171, TMEM174, TMEM175, TMEM176A, TMEM176B, TMEM177, TMEM178A, TMEM178B
- TMEM179, TMEM179B, TMEM18, TMEM181, TMEM182, TMEM183A, TMEM183BP, TMEM184A, TMEM184B, TMEM184C, TMEM185A, TMEM185B, TMEM186, TMEM187, TMEM19, TMEM190, TMEM191A, TMEM191B, TMEM191C, TMEM192, TMEM196, TMEM198, TMEM200A, TMEM200B, TMEM200C, TMEM201, TMEM202, TMEM203, TMEM204, TMEM205, TMEM207, TMEM208, TMEM209, TMEM210, TMEM212, TMEM213, TMEM214, TMEM215, TMEM216, TMEM217, TMEM217B, TMEM218, TMEM219, TMEM220, TMEM221, TMEM222, TMEM223, TMEM225, TMEM225B, TMEM229A
- TMEM229B, TMEM230, TMEM231, TMEM232, TMEM233, TMEM234, TMEM235, TMEM236, TMEM237, TMEM238, TMEM238L, TMEM239, TMEM240, TMEM241, TMEM242, TMEM243, TMEM244, TMEM245, TMEM247, TMEM248, TMEM249, TMEM25, TMEM250, TMEM252, TMEM253, TMEM254, TMEM255A, TMEM255B, TMEM256, TMEM258, TMEM259, TMEM26, TMEM260, TMEM262, TMEM263, TMEM265, TMEM266, TMEM267, TMEM268, TMEM269, TMEM270, TMEM271, TMEM272, TMEM273, TMEM275, TMEM276, TMEM278, TMEM30A, TMEM30B, TMEM30CP
- TMEM31, TMEM33, TMEM35A, TMEM35B, TMEM37, TMEM38A, TMEM38B, TMEM39A, TMEM39B, TMEM40, TMEM41A, TMEM41B, TMEM42, TMEM43, TMEM44, TMEM45A, TMEM45B, TMEM47, TMEM50A, TMEM50B, TMEM51, TMEM52, TMEM52B, TMEM53, TMEM54, TMEM59, TMEM59L, TMEM60, TMEM61, TMEM62, TMEM63A, TMEM63B, TMEM63C, TMEM64, TMEM65, TMEM67, TMEM68, TMEM69, TMEM70, TMEM71, TMEM72, TMEM74, TMEM74B, TMEM78, TMEM79, TMEM80, TMEM81, TMEM82, TMEM86A, TMEM86B
- TMEM87A, TMEM87B, TMEM88, TMEM89, TMEM8B, TMEM9, TMEM91, TMEM92, TMEM94, TMEM95, TMEM97, TMEM98, TMEM9B, TMIE, TMIGD1, TMIGD2, TMIGD3, TMPO, TMPPE, TMPRSS11A, TMPRSS11B, TMPRSS11D, TMPRSS11E, TMPRSS11F, TMPRSS12, TMPRSS13, TMPRSS15, TMPRSS2, TMPRSS3, TMPRSS4, TMPRSS5, TMPRSS6, TMPRSS7, TMPRSS9, TMTC1, TMTC2, TMTC3, TMTC4, TMUB1, TMUB2, TMX1, TMX2, TMX3, TMX4, TNF, TNFRSF10A, TNFRSF10B, TNFRSF10D, TNFRSF11A, TNFRSF12A
- TNFRSF13B, TNFRSF13C, TNFRSF14, TNFRSF17, TNFRSF18, TNFRSF19, TNFRSF1A, TNFRSF1B, TNFRSF21, TNFRSF25, TNFRSF4, TNFRSF8, TNFRSF9, TNFSF10, TNFSF11, TNFSF12, TNFSF13B, TNFSF14, TNFSF15, TNFSF18, TNFSF4, TNFSF8, TNFSF9, TNMD, TOMM20, TOMM20L, TOMM22, TOMM40, TOMM40L, TOMM5, TOMM7, TOMM70, TOMT, TOR1AIP1, TOR1AIP2, TOR4A, TP53I11, TP53I13, TPBG, TPBGL, TPCN1, TPCN2, TPO, TPRA1, TPSG1, TPST1, TPST2, TPTE, TPTE2, TRA
- TRABD2A, TRABD2B, TRAC, TRAF3IP3, TRAM1, TRAM1L1, TRAM2, TRARG1, TRAT1, TRB, TRBC1, TRBC2, TRDC, TRDN, TREM1, TREM2, TREML1, TREML2, TRGC1, TRGC2, TRHDE, TRHR, TRIL, TRIM13, TRIM59, TRIQK, TRPA1, TRPC1, TRPC3, TRPC4, TRPC5, TRPC6, TRPC7, TRPM1, TRPM2, TRPM3, TRPM4, TRPM5, TRPM6, TRPM7, TRPM8, TRPV1, TRPV2, TRPV3, TRPV4, TRPV5, TRPV6, TSBP1, TSHR, TSNARE1
- TSPAN1, TSPAN10, TSPAN11, TSPAN12, TSPAN13, TSPAN14, TSPAN15, TSPAN16, TSPAN17, TSPAN18, TSPAN19, TSPAN2, TSPAN3, TSPAN31, TSPAN32, TSPAN33, TSPAN4, TSPAN5, TSPAN6, TSPAN7, TSPAN8, TSPAN9, TSPO, TSPO2, TTMP, TTTY13, TTYH1, TTYH2, TTYH3, TUG1, TUNAR, TUSC3, TVP23A, TVP23B, TVP23C, TXNDC11, TXNDC15, TYR, TYRO3, TYROBP, TYRP1, UBAC2, UBE2J1, UBE2J2, UBIAD1, UBR3, UBXN8, UCP1, UCP2, UCP3
- UGCG, UGT1A1, UGT1A10, UGT1A3, UGT1A4, UGT1A5, UGT1A6, UGT1A7, UGT1A8, UGT1A9, UGT2A1, UGT2A2, UGT2A3, UGT2B10, UGT2B11, UGT2B15, UGT2B17, UGT2B28, UGT2B4, UGT2B7, UGT3A1, UGT3A2, UGT8, UMODL1, UNC50, UNC5A, UNC5B, UNC5C, UNC5CL, UNC5D, UNC79, UNC80, UNC93A, UNC93B1, UPK1A, UPK1B, UPK2, UPK3A, UPK3B, UPK3BL1, UPK3BL2, UQCC3, UQCC4, UQCC5, UQCC6, UQCR10, UQCR11, UQCRFS1, UQCRFS1P1, UQCRQ
- USE1, USH2A, USP19, USP30, UST, UTS2R, UXS1, VAMP1, VAMP2, VAMP3, VAMP4, VAMP5, VAMP7, VAMP8, VANGL1, VANGL2, VAPA, VAPB, VASN, VCAM1, VDAC1, VDAC2, VDAC3, VEZT, VIPR1, VIPR2, VKORC1, VKORC1L1, VLDLR, VMA12, VMA21, VMP1, VN1R1, VN1R17P, VN1R2, VN1R3, VN1R4, VN1R5, VOPP1, VPS35L, VRK2, VSIG1, VSIG10, VSIG10L, VSIG10L2, VSIG2, VSIG4, VSIG8, VSIR, VSTM1
- VSTM2B, VSTM4, VSTM5, VTCN1, VTI1A, VTI1B, WBP1L, WDR83OS, WFS1, WLS, WSCD1, WSCD2, XBP1, XCR1, XG, XK, XKR3, XKR4, XKR5, XKR6, XKR7, XKR8, XKR9, XKRX, XKRY, XPR1, XXYLT1, XYLT1, XYLT2, YIF1A, YIF1B, YIPF1, YIPF2, YIPF3, YIPF4, YIPF5, YIPF6, YIPF7, YME1L1, YWHAH-AS1, ZACN, ZAN, ZDHHC1, ZDHHC11, ZDHHC11B, ZDHHC12, ZDHHC13, ZDHHC14, ZDHHC15, ZDHHC16
- ZDHHC17, ZDHHC18, ZDHHC19, ZDHHC2, ZDHHC20, ZDHHC21, ZDHHC22, ZDHHC23, ZDHHC24, ZDHHC3, ZDHHC4, ZDHHC5, ZDHHC6, ZDHHC7, ZDHHC8, ZDHHC9, ZFPL1, ZFYVE27, ZMPSTE24, ZNF593OS, ZNRF3, ZNRF4, ZP1, ZP2, ZP3, ZP4, ZPLD1